Organism: Arabidopsis thaliana
Assembly: Heterotetramer

Components:
myo-inositol hexakisphosphate (CHEBI:17401), 1 copy
zinc(2+) (CHEBI:29105), 3 copies
TIR1 (Protein TRANSPORT INHIBITOR RESPONSE 1, UniProt Q570C0), 1 copy
ASK21 (SKP1-like protein 21, UniProt Q8LF97), 1 copy
CUL1 (Cullin-1, UniProt Q94AH6), 1 copy
RBX1B (RING-box protein 1b, UniProt Q9M2B0), 1 copy

Ligands: indole-3-acetic acid (IAA) (CHEBI:16411)
EC: 2.3.2.27
Evidence: biological system reconstruction evidence based on inference from background scientific knowledge used in manual assertion (ECO:0005547)
References: PMID 21554755, PMID 17410169

Complex: SCF(TIR1) ubiquitin ligase complex, variant CUL1-RBX1B-ASK21
Complex Portal accession: CPX-1555
Also called: CRL1 complex; Cullin-RING Ligase 1 complex; Cullin-RING ubiquitin Ligase 1 complex; Cullin-Really Interesting New Gene E3 Ligase 1; Cullin-RING E3 ubiquitin ligase 1; SCF-TIR1 ubiquitin-ligase complex

SCF-TIR1 is a member of the SCF (Skp1-Cullin-F-box) E3 ubiquitin ligase family, which catalyse the last step of ubiquitination cascade, promoting transfer of ubiquitin from an E2 enzyme to form a covalent bond with a substrate lysine. It perceives auxin signal and degrades Aux/IAA transcription repressors.

Properties: CUL1 is elongated and functions as a scaffold in the complex. ASK21 binds to the N-terminal region of CUL1 and acts as an adapter recruiting the F-box protein TIR1 which binds to indole-3-acetic acid (IAA) and the substrate, Aux/IAA transcription repressors. RBX1B binds to the C-terminal cullin-homology domain of CUL1 and recruits E2 enzyme. The leucine-rich repeat domain of TIR1 contains an inositol hexakisphosphate co-factor and recognizes auxin and the Aux/IAA polypeptide substrate through a single surface pocket. Anchored to the base of the TIR1 pocket, auxin binds to a partially promiscuous site. Docked on top of auxin, the Aux/IAA substrate peptide occupies the rest of the TIR1 pocket and completely encloses the hormone-binding site. By filling in a hydrophobic cavity at the protein interface, auxin enhances the TIR1-substrate interactions by acting as a molecular glue.

Gene Ontology: response to auxin (GO:0009733); SCF ubiquitin ligase complex (GO:0019005); auxin-activated signaling pathway (GO:0009734)